# Fgl1
Organism: Mus musculus
Protein name: Fibrinogen-like protein 1

Receptors in cell-cell communication lists:
- Egfr (Epidermal growth factor receptor): listed by Baccin 2020, Cain 2020, LIANA mouse consensus, Skelly 2018; secreted ligand; curators' verdict: not expressed
- Lag3 (Lymphocyte activation gene 3 protein): listed by ConnectomeDB2025, LIANA mouse consensus; inferred from the human pair; PMID 30580966